EC 2.1.1.317: sphingolipid C(9)-methyltransferase

Class: Transferases (EC 2.-.-.-) > Transferring one-carbon groups (EC 2.1.-.-) > Methyltransferases (EC 2.1.1.-)
Reaction catalysed:
- a (4E,8E)-4-sphinga-4,8-dienine ceramide + S-adenosyl-L-methionine = a 9-methyl-(4E,8E)-sphinga-4,8-dienine ceramide + S-adenosyl-L-homocysteine + H(+)
Rhea reactions: a (4E,8E)-4-sphinga-4,8-dienine ceramide + S-adenosyl-L-methionine = a 9-methyl-(4E,8E)-sphinga-4,8-dienine ceramide + S-adenosyl-L-homocysteine + H(+) (RHEA:46804)
Comments:
- The enzyme, characterized from the fungi Komagataella pastoris and Fusarium graminearum, acts only on ceramides and has no activity with free sphingoid bases or glucosylceramides.
Pathways recorded on its proteins:
- Lipid metabolism; sphingolipid metabolism (6)

Swiss-Prot proteins (6 in 4 organisms):
- Aspergillus nidulans (strain FGSC A4 / ATCC 38163 / CBS 112.46 / NRRL 194 / M139) (Emericella nidulans): smtA (A0A1U8QYZ5), smtB (A0A1U8QNM5)
- Candida albicans (strain SC5314 / ATCC MYA-2876) (Yeast): MTS1 (Q5APD4)
- Gibberella zeae (strain ATCC MYA-4620 / CBS 123657 / FGSC 9075 / NRRL 31084 / PH-1) (Wheat head blight fungus) (Fusarium graminearum): MT1 (I1RJD6), MT2 (I1RNL0)
- Komagataella phaffii (strain GS115 / ATCC 20864) (Yeast) (Pichia pastoris): PAS_chr4_0465 (C4R7Z3)
